# NCOA3 (nuclear receptor coactivator 3)

Organism: Homo sapiens
Source: PhosphoSitePlus regulatory sites

Modified sites with a known effect (28):
- T24 phosphorylation: KRKLPCDtPGQGLTC | function: molecular association, regulation | process: carcinogenesis, induced; cell growth, induced; transcription, induced | protein binding: ER-alpha (disrupted) | PMID 15383283; 23850489; 33542078
- S101 phosphorylation: DVQKADVsSTGQGVI | function: protein degradation; molecular association, regulation | process: carcinogenesis, inhibited | protein binding: SPOP (induced) | PMID 18922467; 21577200
- S102 phosphorylation: VQKADVSsTGQGVID | function: protein degradation; molecular association, regulation | process: carcinogenesis, inhibited; cell growth, altered | protein binding: SPOP (induced) | PMID 18922467; 21577200
- S505 phosphorylation: SPVAGVHsPMASSGN | domain NCOA_u2 | function: activity, induced; protein degradation; molecular association, regulation; ubiquitination | process: carcinogenesis, induced; cell growth, induced; transcription, induced; signaling pathway regulation | protein binding: ER-alpha (disrupted); ER-alpha (induced) | PMID 15383283; 16760465; 17574025; 33542078
- S509 phosphorylation: GVHSPMAsSGNTGNH | domain NCOA_u2 | function: activity, induced; protein degradation; molecular association, regulation; ubiquitination; phosphorylation | process: transcription, induced; signaling pathway regulation | protein binding: ER-alpha (induced) | note: induces ubiquitination, degradation of SRC-3, and its interaction with ER. | PMID 17574025
- S543 phosphorylation: SLLSTLSsPGPKLDN | domain NCOA_u2 | function: molecular association, regulation | process: carcinogenesis, induced; cell growth, induced; transcription, induced | protein binding: ER-alpha (disrupted) | PMID 15383283; 16760465; 23850489; 33542078
- S601 phosphorylation: SDKESKEsSVEGAEN | function: protein stabilization | process: transcription, induced | PMID 19339517
- K619 acetylation: PLESKGHkKLLQLLT | domain SRC-1 | function: molecular association, regulation | process: transcription, inhibited | protein binding: ER-alpha (disrupted) | PMID 10490106
- K620 acetylation: LESKGHKkLLQLLTC | domain SRC-1 | function: molecular association, regulation | process: transcription, inhibited | protein binding: ER-alpha (disrupted) | PMID 10490106
- K723 ubiquitylation: CGDGNVVkQEQLSPK | domain DUF4927 | function: activity, induced; protein degradation; molecular association, regulation; ubiquitination | process: transcription, induced; signaling pathway regulation | protein binding: ER-alpha (induced) | PMID 17574025
- K723 sumoylation: CGDGNVVkQEQLSPK | domain DUF4927 | process: transcription, inhibited | PMID 16760465
- S728 phosphorylation: VVKQEQLsPKKKENN | domain DUF4927 | function: intracellular localization | note: regulates SRC-3 access to condensed chromatin | PMID 22163316
- K786 ubiquitylation: QEKDPKIkTETSEEG | domain DUF4927 | function: activity, induced; protein degradation; molecular association, regulation; ubiquitination | process: transcription, induced; signaling pathway regulation | protein binding: ER-alpha (induced) | PMID 17574025
- K786 sumoylation: QEKDPKIkTETSEEG | domain DUF4927 | process: transcription, inhibited | PMID 16760465
- S857 phosphorylation: PPYNRAVsLDSPVSV | function: molecular association, regulation; intracellular localization | process: carcinogenesis, induced; cell growth, induced; cell motility, induced; transcription, induced | protein binding: ER-alpha (disrupted); ETV4 (induced) | PMID 15383283; 22505454; 23850489; 32647362; 33542078; 36476868
- S860 phosphorylation: NRAVSLDsPVSVGSS | function: protein degradation; molecular association, regulation; ubiquitination | process: carcinogenesis, induced; cell growth, induced; cell growth, inhibited; transcription, induced | protein binding: ER-alpha (disrupted); CUL3 (induced) | other binding: DNA (disrupted) | PMID 15383283; 16760465; 22147914; 33542078
- S867 phosphorylation: SPVSVGSsPPVKNIS | function: molecular association, regulation | process: carcinogenesis, induced; cell growth, induced; transcription, induced | protein binding: ER-alpha (disrupted) | PMID 15383283; 16760465; 33542078
- S1033 phosphorylation: NRPLLRNsLDDLVGP | function: protein stabilization; molecular association, regulation | protein binding: PSMA3 (disrupted) | note: some subset of these 8 residues | PMID 18313384
- S1042 phosphorylation: DDLVGPPsNLEGQSD | function: protein stabilization; molecular association, regulation | protein binding: PSMA3 (disrupted) | note: some subset of these 8 residues | PMID 18313384
- S1048 phosphorylation: PSNLEGQsDERALLD | domain Nuc_rec_co-act | function: protein stabilization; molecular association, regulation | protein binding: PSMA3 (disrupted) | note: some subset of these 8 residues | PMID 18313384
- T1059 phosphorylation: ALLDQLHtLLSNTDA | domain Nuc_rec_co-act | function: protein stabilization; molecular association, regulation | protein binding: PSMA3 (disrupted) | note: some subset of these 8 residues | PMID 18313384
- S1062 phosphorylation: DQLHTLLsNTDATGL | domain Nuc_rec_co-act | function: protein stabilization; molecular association, regulation | process: carcinogenesis, induced; transcription, induced | protein binding: ATF-4 (induced); PSMA3 (disrupted) | other binding: DNA (induced) | note: induces binding to promoters of genes in the purine pathway; some subset of these 8 residues | PMID 18313384; 31975428
- T1064 phosphorylation: LHTLLSNtDATGLEE | domain Nuc_rec_co-act | function: protein stabilization; molecular association, regulation | protein binding: PSMA3 (disrupted) | note: some subset of these 8 residues | PMID 18313384
- T1067 phosphorylation: LLSNTDAtGLEEIDR | domain Nuc_rec_co-act | function: protein stabilization; molecular association, regulation | process: carcinogenesis, induced; transcription, induced | protein binding: ATF-4 (induced); PSMA3 (disrupted) | other binding: DNA (induced) | note: induces binding to promoters of genes in the purine pathway; some subset of these 8 residues | PMID 18313384; 31975428
- T1114 phosphorylation: KAGLYGQtYPAQGPP | function: protein stabilization; molecular association, regulation | protein binding: PSMA3 (disrupted) | note: some subset of these 8 residues | PMID 18313384
- K1194 sumoylation: SRQALELkMENPTAG | process: transcription, inhibited | PMID 16760465
- S1330 phosphorylation: PAFGRVSsPPNAMMS | domain DUF1518 | function: molecular association, regulation | process: carcinogenesis, inhibited; cell growth, inhibited; transcription, inhibited; signaling pathway regulation | protein binding: ATF-4 (disrupted); NFkB-p65 (induced) | other binding: DNA (disrupted) | note: NF-kB/snail signaling, regulates Endothelial-to-mesenchymal transition (EndMT); Dyrk3/NCOA3/ATF4 signaling pathway | PMID 31066068; 38379791
- Y1357 phosphorylation: HPQAASIyQSSEMKG | function: molecular association, regulation | process: transcription, altered; cell growth, altered | protein binding: p300 (induced); CARM1 (induced); ER-alpha (induced) | PMID 18765637

Protein type: ACETYLTRANSFERASE; Acetyltransferase; EC 2.3.1.48; Motility/polarity/chemotaxis; Nuclear receptor co-regulator; Transcription, coactivator/corepressor
UniProt: Q9Y6Q9
